Pathway: tricarboxylic acid cycle
Organism: Sorangium cellulosum (strain So ce56) (Polyangium cellulosum (strain So ce56))

Class: Carbohydrate metabolism

Sub-pathway: succinate from succinyl-CoA (ligase route)
Step 1 of 1: Succinate--CoA ligase [ADP-forming] subunit beta, gene sucC (sce9142), UniProt A9GD65, EC 6.2.1.5
  succinyl-CoA + ADP + phosphate => succinate + ATP + CoA [RHEA:17661]
  succinyl-CoA + GDP + phosphate => GTP + succinate + CoA [RHEA:22120]
  Cofactors: Mg(2+)
  Evidence for the pathway: by sequence model
